Cg1053 regulon
Corynebacterium glutamicum ATCC 13032, RegPrecise 3

Biological process: Multidrug resistance
Regulator family: TetR
Regulator locus tag: cg1053
Regulog: Cg1053 - Corynebacteriaceae
Regulator type: Transcription factor
Regulation mode: activator
Size: 2 genes in 1 operons
Method: comparative genomics reconstruction; positions are relative to the first gene's start codon

Regulated operons:
Operon cg1054-cg1053
  Site: TTGCGCTCGTTGTGCAA at -110 (score 5.7)
  cg1054: Predicted drug exporter
  cg1053: Predicted drug resistance transcriptional regulator, TetR family
